# DeoR regulon

Organism: Shewanella sp W3-18-1
Source: RegPrecise 3
Regulator type: Transcription factor
Regulation mode: activator
Size: 2 genes in 1 operons
Method: comparative genomics reconstruction; positions are relative to the first gene's start codon

Regulated operons:
- deoD-deoT. Site: TCCGGACTTTAGTCCTAA at -73 (score 6). Genes: deoD (Sputw3181_2368): Purine nucleoside phosphorylase (EC 2.4.2.1); deoT (Sputw3181_2367): Predicted purine nucleoside transporter, MFS superfamily.

Biological process: Nucleoside utilization
Regulator family: CRP
Regulator locus tag: Sputw3181_2366
Regulog: DeoR - Shewanellaceae
